MNXR181176: alcohol dehydrogenase [NAD(P)+]

Reaction: (2E)-geranial + NADPH = NADP(+) + (-)-cis-carveol
Not balanced or not checked.
EC numbers: 1.1.1.71 (alcohol dehydrogenase [NAD(P)(+)])

The same reaction in each source database:
- ModelSEED rxn35840 (alcohol dehydrogenase [NAD(P)+]; ALCOHOL-DEHYDROGENASE-NADP+-RXN.c.metaexp.CPD-10050_GERANIAL_NADP_NADPH; alcohol dehydrogenase [NAD(P)]; alcohol:NAD(P)+ oxidoreductase; aldehyde reductase (NADPH/NADH); retinal reductase): NADP + H+ + (4R,6R)-cis-Carveol = NADPH + Geranial
